Caption: KEGG pathway enrichment analyses of genes that were found to be differentially expressed upon resibufogenin treatment. A. Distribution of TOV-21G transcriptome sequences among KEGG pathways. All 13 apoptosis and migration-related pathways are shown. LgP is the negative logarithm of P-value; larger LgP values indicate smaller P-values. B. The differentially expressed genes that participate in the PI3K-AKT signaling pathway mapped in KEGG. C. The differentially expressed genes that participate in actin cytoskeleton pathway mapped in KEGG. The tree displays the log-transformed value of average fold changes. Red indicates up-regulated gene expression levels, whereas blue indicates down-regulated expression levels of genes. D. The differentially expressed genes that participated in the actin cytoskeleton signaling pathway mapped in KEGG. E. The brief graph of the differentially expressed genes that participated in the actin cytoskeleton signaling pathway mapped in KEGG.
Paper: Resibufogenin inhibits ovarian clear cell carcinoma (OCCC) growth in vivo, and migration of OCCC cells in vitro, by down-regulating the PI3K/AKT and actin cytoskeleton signaling pathways. Guannan Zhou, et al. Am J Transl Res. 2019;11(10):6290-6303. PMC6834496, F7
Pathway figure: KEGG pathway enrichment analyses of genes that were found to be differentially expressed upon resibufogenin treatment
